UQCC6: pathway-derived functional interactions
Reactome functional interaction network. Organism: Homo sapiens.

- UQCC6 is functionally linked, without direction, to [same complex, shared input] UQCC3.
- UQCC6 is functionally linked, without direction, to [same complex] MT-CYB, UQCC1, UQCC2, UQCC5.
- UQCC6 is functionally linked, without direction, to [shared input] UQCRB, UQCRQ.